Organism: Haemophilus ducreyi (strain 35000HP / ATCC 700724)

Sub-pathway: D-glycero-alpha-D-manno-heptose 7-phosphate and D-glycero-beta-D-manno-heptose 7-phosphate from sedoheptulose 7-phosphate
Step 1 of 1: Phosphoheptose isomerase, gene gmhA (HD_1228), UniProt O87340, EC 5.3.1.28
  2 D-sedoheptulose 7-phosphate = D-glycero-alpha-D-manno-heptose 7-phosphate + D-glycero-beta-D-manno-heptose 7-phosphate [RHEA:27489]
  Cofactors: Zn(2+)
  Location: Cytoplasm
  Evidence for the pathway: by sequence model

Pathway: D-glycero-D-manno-heptose 7-phosphate biosynthesis (carbohydrate biosynthesis) in Haemophilus ducreyi (strain 35000HP / ATCC 700724).
